EC 2.3.1.B3: type II polyhydroxybutyrate synthase (BRENDA)
Reaction: 3-hydroxyacyl-CoA + [(R)-3-hydroxyacyl]n = [(R)-3-hydroxyacyl]n+1 + CoA
Class: Transferases > Acyltransferases > Transferring groups other than aminoacyl groups
Synonyms: class II PHA synthase, PHA polymerase, PHA synthase, PHA synthase 1, PHA synthase II, PhaC1, PhaC1Pp, phaCCv, polyhydroxyalkanoate synthase, polyhydroxyalkanoic acids synthase, polyhydroxyalkanoic synthase II, type II PHA synthase, type II PhaC1, type II polyhydroxyalkanoate synthase, type II Pseudomonas PHA synthase 1